2-Hydroxypropylphosphonate (cpd03871) in ModelSEED biochemistry

formula C3H8O4P, charge -1, mass 138.0; SMILES C[C@H](O)CP(=O)([O-])O; InChIKey ZFVCONUOLQASEW-VKHMYHEASA-M

Synonyms: (S)-2-hydroxypropyl-1-phosphonate; (S)-2-hydroxypropylphosphonate; (S)-2-hydroxypropylphosphonic acid; (S)-2-Hydroxypropylphosphonate; hydrogen [(2S)-2-hydroxypropyl]phosphonate

KEGG C06452; MetaCyc CPD-9465; ChEBI 62246

Formed in:
- S-Adenosyl-L-methionine + 2-Hydroxyethylphosphonate + e- + Methylcobalamin <=> L-Methionine + Vitamin B12r + 5'-Deoxyadenosine + 2-Hydroxypropylphosphonate (rxn14364)
- 2-Hydroxyethylphosphonate + Methylcobalamin <=> H+ + Vitamin B12r + 2-Hydroxypropylphosphonate (rxn25301)
- H2O + 2-hydroxyprophylphosphonate-CMP => CMP + H+ + 2-Hydroxypropylphosphonate (rxn44546)
Consumed in:
- O2 + 2-Hydroxypropylphosphonate => H2O2 + Fosfomycin (rxn03518, EC 1.1.3.-)
- Vitamin B12 + 2-Hydroxypropylphosphonate <=> 3 H+ + Phosphonoacetaldehyde + Methylcobalamin (rxn06884, EC 2.1.1.-)
- Aquacobalamin + 2-Hydroxypropylphosphonate => H2O + Phosphonoacetaldehyde + Methylcobalamin (rxn11649, EC 2.1.1.-)
- NADH + O2 + H+ + 2-Hydroxypropylphosphonate => 2 H2O + NAD + Fosfomycin (rxn15827, EC 1.14.19.7)
- H2O2 + 2-Hydroxypropylphosphonate => 2 H2O + Fosfomycin (rxn39924, EC 1.11.1.23)